# Ganglioside GA2(d18:0)

SwissLipids class SLM:000758385.
Synonyms: N-acetyl-beta-D-galactosaminyl-(1->4)-beta-D-galactosyl-(1->4)-beta-D-glucosyl-(1<->1')-ceramide(d18:0)
Parent class: Ganglioside GA2
Formula: C39H71N2O18R
SMILES: O[C@H]1[C@H]([C@H](O[C@H]([C@@H]1O)O[C@@H]2[C@H](O[C@@H](OC[C@@H]([C@@H](CCCCCCCCCCCCCCC)O)NC(=O)*)[C@@H]([C@H]2O)O)CO)CO)O[C@H]3[C@@H]([C@H]([C@@H](O)[C@H](O3)CO)O)NC(C)=O
ChEBI: CHEBI:141629
Lipid structures in the class: 85